Relations of Homo sapiens margarate in Recon X, through Pathway Commons
The pairs below are inferred automatically from reactions and complexes. Any citations are for those, not for the pair itself.

margarate is produced from adenosine 5'-monophosphate [PMID 15292367].
margarate is used to produce adenosine 5'-monophosphate [PMID 15292367].
margarate reacts with coenzyme A(4-) [PMID 15292367].